Central carbon and Gamma-PGA production pathways
Integration of enzymatic data in Bacillus subtilis genome-scale metabolic model improves phenotype predictions and enables in silico design of poly-γ-glutamic acid production strains. Ilaria Massaiu, et al. Microb Cell Fact. 2019;18:3. PMC6325765, Fig. 6

Central carbon and γ-PGA production pathways of B. subtilis. The central carbon pathway that includes the pathway of glycolysis (blue), the pentose phosphate pathway (yellow) and the TCA cycle (red) is represented. The pathway of acetate (dark gray) and γ-PGA (green) biosynthesis are also represented. Dashed thin arrows indicate the bypass pathway from akg to succ, with sucsal as intermediate metabolite. The green arrow with dashed edge indicates a set of reactions (not shown) converting akg into glu-L. Metabolite and reaction names are reported in lower and upper case, respectively, according to the annotation used in the original model

Automatic matches of the figure's words to Homo sapiens gene names (unchecked): RPE, CIT, CS, GLUL, MAL
